Transport in an organism that the file does not name
Subsystem of Published model iCB925, a genome-scale metabolic model of an organism that the file does not name. It holds 65 reactions and 179 genes.
The model file names no subsystems; reactions are grouped by the subsystem or pathway that their identifiers have in BiGG, VMH, KEGG or MetaCyc, so a group may be only a fragment of its pathway.

reaction | equation | compartment | EC | gene rule | PMID
2DDGLCNex | 2ddglcn [extracellular] + h [extracellular] → 2ddglcn [cytoplasm] + h [cytoplasm] | several | - | Cbei_4007 or Cbei_2459 | -
4ABZex | 4abz [extracellular] + h [extracellular] → 4abz [cytoplasm] + h [cytoplasm] | several | - | - | -
Transfer of acetyl-coa from the cytoplasm to the cell wall compartment | 4ohbut + accoa → 4hbcoa + ac | cytoplasm | - | Cbei_2103 | -
ACex | ac [cytoplasm] + h [cytoplasm] ⇌ ac [extracellular] + h [extracellular] | several | - | - | -
ACETONEex | acetone [cytoplasm] → acetone [extracellular] | several | - | - | -
ACGAMpts | acgam [extracellular] + pep [cytoplasm] → acgam6p [cytoplasm] + pyr [cytoplasm] | several | - | Cbei_4532 | -
ARABabc | arab-L [extracellular] + atp [cytoplasm] + h2o [cytoplasm] → adp [cytoplasm] + arab-L [cytoplasm] + h [cytoplasm] + pi [cytoplasm] | several | - | Cbei_1380 | -
ASCBex | ascb-L [extracellular] + h [extracellular] → ascb-L [cytoplasm] + h [cytoplasm] | several | - | Cbei_4067 or Cbei_1974 or Cbei_2547 | -
BTNex | btn [extracellular] + h [extracellular] → btn [cytoplasm] + h [cytoplasm] | several | - | - | -
BUTOHex | butoh [cytoplasm] → butoh [extracellular] | several | - | - | -
BUTex | but [cytoplasm] + h [cytoplasm] ⇌ but [extracellular] + h [extracellular] | several | - | - | -
CITex | cit [extracellular] → cit [cytoplasm] | several | - | Cbei_2041 or Cbei_3350 or Cbei_3522 | -
CO2ex | co2 [cytoplasm] → co2 [extracellular] | several | - | - | -
ETOHex | etoh [cytoplasm] → etoh [extracellular] | several | - | - | -
FORex | for [extracellular] → for [cytoplasm] | several | - | Cbei_0782 | -
D-fructose transport via PEP:Pyr PTS | fru [extracellular] + pep [cytoplasm] → f1p [cytoplasm] + pyr [cytoplasm] | several | - | Cbei_3874 or Cbei_4557 or Cbei_4560 or Cbei_2196 or Cbei_2199 or Cbei_1844 or Cbei_4914 or Cbei_2901 or Cbei_2903 or Cbei_2905 or Cbei_2906 or Cbei_0713 or Cbei_3344 or Cbei_0955 or Cbei_0958 or Cbei_0963 or Cbei_0966 or (Cbei_3871 and Cbei_3872) or (Cbei_4911 and Cbei_4912) | -
GALex | gal [extracellular] → gal [cytoplasm] | several | - | Cbei_1280 | -
Galactose transport via PTS | gal [extracellular] + pep [cytoplasm] → dgal6p [cytoplasm] + pyr [cytoplasm] | several | - | Cbei_4739 or Cbei_4757 | -
D-glucosamine transport via PEP:Pyr PTS | gam [extracellular] + pep [cytoplasm] → gam6p [cytoplasm] + pyr [cytoplasm] | several | - | Cbei_0751 or Cbei_4533 or Cbei_4706 | -
GLCNex | glcn [extracellular] → glcn [cytoplasm] | several | - | Cbei_4480 | -
D-glucose transport via ABC system | atp [cytoplasm] + glc-D [extracellular] + h2o [cytoplasm] → adp [cytoplasm] + glc-D [cytoplasm] + h [cytoplasm] + pi [cytoplasm] | several | 3.6.3.17 | - | -
D-glucose transport via PEP:Pyr PTS | glc-D [extracellular] + pep [cytoplasm] → g6p [cytoplasm] + pyr [cytoplasm] | several | - | Cbei_3768 or Cbei_3772 or Cbei_4533 or Cbei_4706 or Cbei_4804 or Cbei_4838 or Cbei_4977 or Cbei_5017 or Cbei_5019 or (Cbei_4982 and Cbei_4983) | -
Glycine betaine transport via ABC system | atp [cytoplasm] + glyb [extracellular] + h2o [cytoplasm] → adp [cytoplasm] + glyb [cytoplasm] + h [cytoplasm] + pi [cytoplasm] | several | - | Cbei_2870 or Cbei_2871 or Cbei_3541 or Cbei_3542 or Cbei_3540 | -
Sn-Glycerol 3-phosphate transport via ABC system | atp [cytoplasm] + glyc3p [extracellular] + h2o [cytoplasm] → adp [cytoplasm] + glyc3p [cytoplasm] + h [cytoplasm] + pi [cytoplasm] | several | 3.6.3.20 | Cbei_2423 | -
H2Oex | h2o [extracellular] ⇌ h2o [cytoplasm] | several | - | - | -
H2ex | h2 [cytoplasm] → h2 [extracellular] | several | - | - | -
Bicarbonate transport via ABC | atp [cytoplasm] + h2o [cytoplasm] + hco3 [extracellular] → adp [cytoplasm] + h [cytoplasm] + hco3 [cytoplasm] + pi [cytoplasm] | several | - | Cbei_0611 or Cbei_0616 | -
L-histidine transport via ABC system | atp [cytoplasm] + h2o [cytoplasm] + his-L [extracellular] → adp [cytoplasm] + h [cytoplasm] + his-L [cytoplasm] + pi [cytoplasm] | several | 3.6.3.21 | Cbei_1762 or Cbei_1767 or Cbei_2769 or Cbei_5042 or Cbei_1763 or Cbei_2768 or Cbei_5043 or Cbei_1764 or Cbei_2767 or Cbei_5044 or Cbei_1765 or Cbei_2766 or Cbei_5045 or Cbei_1766 or Cbei_2765 or Cbei_5046 | -
Habc | adp [cytoplasm] + 3 h [extracellular] + pi [cytoplasm] → atp [cytoplasm] + h2o [cytoplasm] + 2 h [cytoplasm] | several | - | - | -
Hex | h [extracellular] → h [cytoplasm] | several | - | Cbei_1594 or Cbei_4273 or Cbei_4831 | -
L-isoleucine transport via ABC system | atp [cytoplasm] + h2o [cytoplasm] + ile-L [extracellular] → adp [cytoplasm] + h [cytoplasm] + ile-L [cytoplasm] + pi [cytoplasm] | several | - | Cbei_1762 or Cbei_1767 or Cbei_2769 or Cbei_5042 or Cbei_1763 or Cbei_2768 or Cbei_5043 or Cbei_1764 or Cbei_2767 or Cbei_5044 or Cbei_1765 or Cbei_2766 or Cbei_5045 or Cbei_1766 or Cbei_2765 or Cbei_5046 | -
IND3ACex | h [cytoplasm] + ind3ac [cytoplasm] → h [extracellular] + ind3ac [extracellular] | several | - | Cbei_1512 or Cbei_4179 or Cbei_2354 | -
LAC2ex | h [cytoplasm] + lac-L [cytoplasm] → h [extracellular] + lac-L [extracellular] | several | - | - | -
LCTSpts | lcts [extracellular] + pep [cytoplasm] → lac6p [cytoplasm] + pyr [cytoplasm] | several | - | Cbei_1475 or Cbei_1476 or Cbei_4635 or Cbei_4636 or Cbei_4639 or Cbei_4640 or Cbei_4684 or Cbei_4685 or Cbei_2499 or Cbei_2663 or Cbei_2666 or Cbei_0221 or Cbei_2740 or Cbei_0380 or Cbei_0758 or (Cbei_3811 and Cbei_3812) or (Cbei_4537 and Cbei_4538) or (Cbei_2708 and Cbei_2709) or (Cbei_0951 and Cbei_0952) | -
L-leucine transport via ABC system | atp [cytoplasm] + h2o [cytoplasm] + leu-L [extracellular] → adp [cytoplasm] + h [cytoplasm] + leu-L [cytoplasm] + pi [cytoplasm] | several | - | Cbei_1762 or Cbei_1767 or Cbei_2769 or Cbei_5042 or Cbei_1763 or Cbei_2768 or Cbei_5043 or Cbei_1764 or Cbei_2767 or Cbei_5044 or Cbei_1765 or Cbei_2766 or Cbei_5045 or Cbei_1766 or Cbei_2765 or Cbei_5046 | -
LYSex | lys-L [cytoplasm] → lys-L [extracellular] | several | - | Cbei_2084 or Cbei_5090 or Cbei_3178 or Cbei_3414 | -
Maltose transport via PEP:Pyr PTS | malt [extracellular] + pep [cytoplasm] → malt6p [cytoplasm] + pyr [cytoplasm] | several | - | Cbei_5019 or Cbei_3768 or Cbei_4982 or Cbei_5017 | -
D-mannose transport via PEP:Pyr PTS | man [extracellular] + pep [cytoplasm] → man6p [cytoplasm] + pyr [cytoplasm] | several | - | Cbei_0712 or Cbei_0957 or Cbei_0965 or Cbei_2195 or Cbei_4558 or Cbei_4557 or Cbei_0711 or Cbei_0955 or Cbei_0963 or Cbei_1840 or Cbei_2199 or Cbei_2903 or Cbei_3873 or Cbei_4559 or Cbei_4913 or Cbei_3874 or Cbei_4558 or Cbei_2196 or Cbei_4914 or Cbei_2901 or Cbei_2906 or Cbei_0713 or Cbei_3344 or Cbei_0958 or Cbei_0966 or (Cbei_3871 and Cbei_3872) or (Cbei_4911 and Cbei_4912) | -
METabc | atp [cytoplasm] + h2o [cytoplasm] + met-D [extracellular] → adp [cytoplasm] + h [cytoplasm] + met-D [cytoplasm] + pi [cytoplasm] | several | - | Cbei_0626 or Cbei_0638 or Cbei_0625 or Cbei_0637 or Cbei_0624 or Cbei_0636 | -
Mannitol transport via PEP:Pyr PTS | mnl [extracellular] + pep [cytoplasm] → mnl1p [cytoplasm] + pyr [cytoplasm] | several | - | Cbei_0242 or Cbei_0244 or Cbei_0527 | -
NH42ex | nh4 [extracellular] → nh4 [cytoplasm] | several | - | - | -
NH4ex | h [cytoplasm] + 2 nh4 [extracellular] → h [extracellular] + 2 nh4 [cytoplasm] | several | - | - | -
NO2ex | no2 [extracellular] → no2 [cytoplasm] | several | - | Cbei_0782 | -
NO3ex | no3 [extracellular] → no3 [cytoplasm] | several | - | Cbei_1038 | -
PI2ex | h [extracellular] + pi [extracellular] → h [cytoplasm] + pi [cytoplasm] | several | - | - | -
Phosphate transport via ABC system | atp [cytoplasm] + h2o [cytoplasm] + pi [extracellular] → adp [cytoplasm] + h [cytoplasm] + 2 pi [cytoplasm] | several | 3.6.3.27 | Cbei_1127 or (Cbei_1128 and Cbei_1129 and Cbei_1130) | -
PIex | pi [extracellular] → pi [cytoplasm] | several | - | Cbei_1775 | -
L-proline transport via ABC system | atp [cytoplasm] + h2o [cytoplasm] + pro-L [extracellular] → adp [cytoplasm] + h [cytoplasm] + pi [cytoplasm] + pro-L [cytoplasm] | several | - | Cbei_2871 | -
Putrescine transport via ABC system | atp [cytoplasm] + h2o [cytoplasm] + ptrc [extracellular] → adp [cytoplasm] + h [cytoplasm] + pi [cytoplasm] + ptrc [cytoplasm] | several | 3.6.3.31 | Cbei_4940 or Cbei_4941 or Cbei_4938 or Cbei_4939 | -
D-ribose transport via ABC system | atp [cytoplasm] + h2o [cytoplasm] + rib-D [extracellular] → adp [cytoplasm] + h [cytoplasm] + pi [cytoplasm] + rib-D [cytoplasm] | several | 3.6.3.17 | Cbei_2377 or Cbei_4429 or Cbei_4463 or Cbei_4966 or Cbei_4967 or Cbei_4968 | -
SALCNpts | pep [cytoplasm] + salcn [extracellular] → pyr [cytoplasm] + salc6p [cytoplasm] | several | - | Cbei_0699 or Cbei_3768 or Cbei_4982 or Cbei_5017 | -
SO4abc | atp [cytoplasm] + h2o [cytoplasm] + so4 [extracellular] → adp [cytoplasm] + h [cytoplasm] + pi [cytoplasm] + so4 [cytoplasm] | several | - | Cbei_4193 or Cbei_4194 or Cbei_0604 or Cbei_0877 or Cbei_1038 or Cbei_1941 or Cbei_2091 or Cbei_3332 or Cbei_0614 or Cbei_0615 or Cbei_0935 or Cbei_1039 or Cbei_1939 or Cbei_1940 or Cbei_2090 or Cbei_3333 or Cbei_0606 or Cbei_0610 or Cbei_0934 or Cbei_1040 or Cbei_1938 or Cbei_2089 or Cbei_3331 or (Cbei_4190 and Cbei_4191 and Cbei_4192) | -
SO4ex | so4 [extracellular] → so4 [cytoplasm] | several | - | Cbei_5036 | -
Spermidine transport via ABC system | atp [cytoplasm] + h2o [cytoplasm] + spmd [extracellular] → adp [cytoplasm] + h [cytoplasm] + pi [cytoplasm] + spmd [cytoplasm] | several | 3.6.3.31 | Cbei_4940 or Cbei_4941 or Cbei_4938 or Cbei_4939 | -
SUCCex | h [extracellular] + succ [extracellular] ⇌ h [cytoplasm] + succ [cytoplasm] | several | - | - | -
SUCRpts | pep [cytoplasm] + sucr [extracellular] → pyr [cytoplasm] + suc6p [cytoplasm] | several | - | Cbei_5012 or Cbei_1918 | -
Taurine transport via ABC system | atp [cytoplasm] + h2o [cytoplasm] + taur [extracellular] → adp [cytoplasm] + h [cytoplasm] + pi [cytoplasm] + taur [cytoplasm] | several | 3.6.3.36 | Cbei_0604 or Cbei_0877 or Cbei_1038 or Cbei_1941 or Cbei_2091 or Cbei_3332 or Cbei_0614 or Cbei_0615 or Cbei_0935 or Cbei_1039 or Cbei_1939 or Cbei_1940 or Cbei_2090 or Cbei_3333 or Cbei_0606 or Cbei_0610 or Cbei_0934 or Cbei_1040 or Cbei_1938 or Cbei_2089 or Cbei_3331 | -
THMex | thm [extracellular] → thm [cytoplasm] | several | - | Cbei_0066 | -
Trehalose transport via PEP:Pyr PTS | pep [cytoplasm] + tre [extracellular] → pyr [cytoplasm] + tre6p [cytoplasm] | several | 2.7.1.69 | Cbei_2320 or Cbei_3768 or Cbei_4982 or Cbei_5017 | -
TRPex | trp-L [extracellular] → trp-L [cytoplasm] | several | - | Cbei_0652 | -
URAex | h [extracellular] + ura [extracellular] → h [cytoplasm] + ura [cytoplasm] | several | - | Cbei_4067 or Cbei_1974 or Cbei_2547 | -
L-valine transport via ABC system | atp [cytoplasm] + h2o [cytoplasm] + val-L [extracellular] → adp [cytoplasm] + h [cytoplasm] + pi [cytoplasm] + val-L [cytoplasm] | several | - | Cbei_1762 or Cbei_1767 or Cbei_2769 or Cbei_5042 or Cbei_1763 or Cbei_2768 or Cbei_5043 or Cbei_1764 or Cbei_2767 or Cbei_5044 or Cbei_1765 or Cbei_2766 or Cbei_5045 or Cbei_1766 or Cbei_2765 or Cbei_5046 | -
XAN1ex | h [extracellular] + xan [extracellular] → h [cytoplasm] + xan [cytoplasm] | several | - | Cbei_4067 or Cbei_1974 or Cbei_2547 | -
XAN2ex | ura [extracellular] + xan [extracellular] → ura [cytoplasm] + xan [cytoplasm] | several | - | Cbei_1715 or Cbei_1981 or Cbei_2426 | -
D-xylose transport via ABC system | atp [cytoplasm] + h2o [cytoplasm] + xyl-D [extracellular] → adp [cytoplasm] + h [cytoplasm] + pi [cytoplasm] + xyl-D [cytoplasm] | several | - | Cbei_2380 or Cbei_2382 or Cbei_2381 | -